MNXR144159: cysteine-dependent adenosine diphosphate thiazole synthase

Reaction: nicotinamide + ADP-5-ethyl-4-methylthiazole-2-carboxylate + dehydroalanine residue + 3 H2O = glycine + [Protein]-L-cysteine + NAD(+)
Not balanced or not checked.
EC numbers: 2.4.2.60 (cysteine-dependent adenosine diphosphate thiazole synthase)

The same reaction in each source database:
- MetaCyc RXNQT-4300: glycine + a [protein]-L-cysteine + NAD+ => ADP-5-ethyl-4-methylthiazole-2-carboxylate + nicotinamide + a [protein]-2-aminoprop-2-enoate + 3 H2O + 2 H+
